Pathway: chorismate biosynthesis
Organism: Caulobacter vibrioides (strain NA1000 / CB15N) (Caulobacter crescentus)

Class: Metabolic intermediate biosynthesis

Sub-pathway: chorismate from D-erythrose 4-phosphate and phosphoenolpyruvate
Step 2 of 7: 3-dehydroquinate synthase, gene aroB (CCNA_03104), UniProt B8H332, EC 4.2.3.4
  7-phospho-2-dehydro-3-deoxy-D-arabino-heptonate = 3-dehydroquinate + phosphate [RHEA:21968]
  Cofactors: Co(2+), Zn(2+), NAD(+)
  Location: Cytoplasm
  Evidence for the pathway: by sequence model
Step 3 of 7: 3-dehydroquinate dehydratase, gene aroQ (CCNA_01959), UniProt B8GWN2, EC 4.2.1.10
  3-dehydroquinate = 3-dehydroshikimate + H2O [RHEA:21096]
  Evidence for the pathway: by sequence model
Step 4 of 7: Shikimate dehydrogenase (NADP(+)), gene aroE (CCNA_00003), UniProt B8GWW0, EC 1.1.1.25
  shikimate + NADP(+) = 3-dehydroshikimate + NADPH + H(+) [RHEA:17737]
  Evidence for the pathway: by sequence model
Step 5 of 7: Shikimate kinase, gene aroK (CCNA_03103), UniProt B8H331, EC 2.7.1.71
  shikimate + ATP = 3-phosphoshikimate + ADP + H(+) [RHEA:13121]
  Cofactors: Mg(2+)
  Location: Cytoplasm
  Evidence for the pathway: by sequence model
Step 6 of 7: 3-phosphoshikimate 1-carboxyvinyltransferase, gene aroA (CCNA_03704), UniProt B8H6A8, EC 2.5.1.19
  3-phosphoshikimate + phosphoenolpyruvate => 5-O-(1-carboxyvinyl)-3-phosphoshikimate + phosphate [RHEA:21256]
  Location: Cytoplasm
  Function: Catalyzes the transfer of the enolpyruvyl moiety of phosphoenolpyruvate (PEP) to the 5-hydroxyl of shikimate-3-phosphate (S3P) to produce enolpyruvyl shikimate-3-phosphate and inorganic phosphate.
  Evidence for the pathway: by sequence model
Step 7 of 7: Chorismate synthase, gene aroC (CCNA_03256), UniProt B8H3W7, EC 4.2.3.5
  5-O-(1-carboxyvinyl)-3-phosphoshikimate = chorismate + phosphate [RHEA:21020]
  Cofactors: FMNH2
  Function: Catalyzes the anti-1,4-elimination of the C-3 phosphate and the C-6 proR hydrogen from 5-enolpyruvylshikimate-3-phosphate (EPSP) to yield chorismate, which is the branch point compound that serves as the starting substrate for the three terminal pathways of aromatic amino acid biosynthesis. This reaction introduces a second double bond into the aromatic ring system.
  Evidence for the pathway: by sequence model
